Organisms with evidence: Mentha spicata, Mentha x piperita, Mentha x gracilis, Perilla frutescens
Source: PlantCyc 17.0

Steps:
1. geranyl pyrophosphate => (4S)-limonene + pyrophosphate (EC 4.2.3.16)
   enzyme: limonene synthase [Abies grandis], encoded by f-δsel1 (AG4); evidence: PMID 9442047. Note: δ-Selinene synthase is primarily involved in the biosynthesis of sesquiterpenes in Abies grandis (Grand Fir) but has been shown to produce a range of monoterpenes when incubated in the presence of geranyl diphosphate. Sesquiterpenes detected (in decreasing amounts): (+)-δ-selinene (25.3%), (E,E)-germacrene B (17.4%), guaia-6,9-diene (9.7%), germacrene A (6.7%), (+)-δ-amorphene (6.4%), germacrene C (3.4%), (-)-α-amorphene (2.7%), α-selinene (1.7%), (-)-β-caryophyllene (1.5%), (+)-δ-cadinene (1.4%), (Z,E)-germacrene B (1.3% tentative assignment), seli-3,7(11)-diene (1.2%), (-)-germacrene D (0.8%), α-humulene (0.7%), (S)-β-bisabolene (0.7%), sibirene (0.7%), α-guaiene (0.2%), (+)-α-cadinene (0.2%), α-ylangene (0.1%) and α-copaene (0.1%). Several additional unknown sesquiterpenes were detected in minor amounts (less than 1%). Monoterpenes detected (in decreasing amounts): (4S)-limonene (41.2%), (Z)-β-ocimene (22.4%), β-myrcene (15.1%), terpinolene (9.3%), (E)-β-ocimene (6.0%), α-terpinene (3.6%), γ-terpinene (2.4%) and several others detected in minor amounts (less than 1%).
   enzyme: limonene synthase [Abies grandis], encoded by g-lim1; evidence: PMID 9268308. Note: A cDNA clone was isolated from the stem tissue of Grand fir (Abies grandis) saplings. The cDNA cloned and expressed into E. coli where was tested for its terpene synthase activity in the presence of geranyl pyrophosphate, (2E,6E)-farnesyl pyrophosphate and geranylgeranyl pyrophosphate. Of the three tested substrates, only geranyl pyrophosphate amounted any detectable product. The main product catalyzed by the enzyme is (4S)-limonene, however, smaller amounts of (-)-β-pinene, (-)-α-pinene and (-)-β-phellandrene were also found [optical pure standards were not available for the confirmation of the β-phellandrene enantiomeric form; stereochemical considerations however suggested it to be in the (-)-(4S) form].
   enzyme: limonene synthase [Abies grandis], encoded by f-γhum (AG5); evidence: PMID 9442047. Note: γ-Humulene synthase is primarily involved in the biosynthesis of sesquiterpenes in Abies grandis (Grand Fir) but has been shown to produce a range of monoterpenes when incubated in the presence of geranyl diphosphate. Sesquiterpenes detected (in decreasing amounts): γ-humulene (28.6%), sibirene (15.1%), longifolene (11.8%), β-himachalene (7.2%), γ-himachalene (5.8%), α-himachalene (4.8%), (S)-β-bisabolene (3.9%), α-longipinene (3.4%), (+)-sativene (3.1%), α-ylangene (2.7%), β-gurjunene (2.0%), (E) γ-bisabolene (1.9%), β-longipinene (1.5%), (E)-β-farnesene (1.3%). A large number of sesquiterpenes produced in small amounts were also detected: α-cubebene (0.9%), (+)-δ-amorphene (0.5%), (-)-α-amorphene (0.5%), β-ylangene (0.3%), longicyclene (0.2%), α-cubebene (0.1%), (-)-β-cubebene (0.1%), α-copaene (0.1%), (Z,E)-germacrene B (0.1%), and cyclosativene (<0.1%). Twenty-six additional sesquiterpenes in amounts below 1% were detected. Monoterpenes detected (in decreasing amounts): (4S)-limonene (65%), terpinolene (21%), β-myrcene (9%), (E)-β-ocimene (5%) and several other detected in minor amounts (less than 1%).
   enzyme: limonene synthase [Mentha spicata], encoded by LC; evidence: PMID 8226816. Note: The committing step in the biosynthesis of monoterpenes in mint species is the cyclization of geranyl pyrophosphate to the olefin (-)-4S-limonene. This enzyme seemingly catalyzes a slow, possibly rate-limiting, step of monoterpene biosynthesis in Mentha.
   enzyme: limonene synthase [Mentha x piperita], gene not recorded; evidence: PMID 1559995. Note: The committing step in the biosynthesis of monoterpenes in mint species is the cyclization of geranyl pyrophosphate to the olefin (-)-4S-limonene. This enzyme seemingly catalyzes a slow, possibly rate-limiting, step of monoterpene biosynthesis in Mentha.
   enzyme: limonene synthase [Abies grandis], encoded by g-teo (AG9); evidence: PMID 10441373. Note: Terpinolene synthase is primarily involved in the biosynthesis of a range of monoterpenes in Abies grandis (Grand Fir). The monoterpenes detected were (in decreasing amounts): terpinolene (42%), (-)-α-pinene (18%), (4S)-limonene (11%), (-)-β-pinene (10%), and several other detected in minor amounts (less than 5%).
   enzyme: limonene synthase [Arabidopsis thaliana], encoded by TPS10 (AT2G24210); evidence: PMID 10700382. Note: Partial protein lacking the first 36 amino acids of the polypeptide. These 36 acids are postulated to be part of the targeting signal. Therefore the truncation does not affect the mature protein studied in E.coli. β-Myrcene is the main conversion product catalyzed by TPS10 (56%), followed by (E)-β-ocimene (20%) and minor amounts of cyclic monoterpenes (each less than 5%): limonene, 2-carene and tricyclene.
   enzyme: limonene synthase [Picea abies], encoded by TPS-Car; evidence: PMID 12602896. Note: A cDNA clone was isolated from young developing shoots and foliage of Norway spruce (Picea abies L. Karst). The cDNA cloned and expressed into E. coli where it was tested for its terpene synthase activity in the presence of geranyl pyrophosphate, (2E,6E)-farnesyl pyrophosphate and geranylgeranyl pyrophosphate. Of the three tested substrates, only geranyl pyrophosphate amounted any detectable product: (+)-3-carene (77.7%), terpinolene (11%), sabinene (5%), β-myrcene (3%), γ-terpinene (1%), (-)-α-pinene (0.9%), (-)-β-phellandrene (0.7%), α-terpinene (0.6%), (4S)-limonene (0.4%).
   enzyme: limonene synthase [Abies grandis], encoded by g-pin2 (AG11); evidence: PMID 10441373. Note: (-)-Limonene synthase/(-)-α-pinene synthase is primarily involved in the biosynthesis of a range of monoterpenes in Abies grandis (Grand Fir). The monoterpenes detected were (in decreasing amounts): (4S)-limonene (35%), (-)-α-pinene (24%), (-)-β-phellandrene (20%), (-)-β-pinene (11%), sabinene (10%), and several other detected in minor amounts (less than 5%).
   enzyme: (4S)-limonene synthase [Arabidopsis thaliana], encoded by AT3G25810
   enzyme: fenchol synthase [Ocimum basilicum], encoded by FES; evidence: PMID 15516500. Note: A cDNA clone was isolated from Ocimum bascilicum. This was recombinantly expressed in E.coli and the protein was characterized. The cDNA encodes a protein sequence which is 95.1% identitical to β-myrcene synthase. The gene was named FES and it catalyzes the formation of fenchol, a-pinene, limonene, and one additional unidentified monoterpene.
   enzyme: limonene synthase [Picea abies], encoded by TPS-Pin; evidence: PMID 15310829. Note: A cDNA clone was isolated from the shoots of Norway spruce (Picea abies L. Karst) seedlings. The cDNA cloned and expressed into E. coli where was tested for its terpene synthase activity in the presence of geranyl pyrophosphate, (2E,6E)-farnesyl pyrophosphate and geranylgeranyl pyrophosphate. Of the three tested substrates, only geranyl pyrophosphate amounted any detectable product. The enzyme predominantly catalyzed the formation (-)-β-pinene (57.1%), (-)-α-pinene (27.4%), (-)-β-phellandrene (11%), β-myrcene (2.1%), and trace amounts of (4R)-limonene (0.7%), (+)-α-pinene (0.7%), (+)-β-pinene (0.6%), (4S)-limonene (0.4%).
   enzyme: limonene synthase [Picea abies], encoded by TPS-Lim; evidence: PMID 15310829. Note: A cDNA clone was isolated from the shoots of Norway spruce (Picea abies L. Karst) seedlings. The cDNA cloned and expressed into E. coli where it was tested for its terpene synthase activity in the presence of geranyl pyrophosphate, (2E,6E)-farnesyl pyrophosphate and geranylgeranyl pyrophosphate. In the presence of geranyl pyrophosphate, the enzyme predominantly catalyzed the formation (4S)-limonene (87.8%) with small amount of β-myrcene (5.2%), (-)-α-pinene (4.4%), (4R)-limonene (2.1%), and (-)-β-pinene (0.5%).
   enzyme: limonene synthase [Abies grandis], encoded by g-cam (AG6); evidence: PMID 10441373. Note: (-)-(1S,4R)-Camphene synthase is primarily involved in the biosynthesis of a range of monoterpenes in Abies grandis (Grand Fir). The monoterpenes detected were (in decreasing amounts): (-)-camphene (54%), (-)-α-pinene (32%), (4S)-limonene (7%), and several other detected in minor amounts (less than 5%).
   enzyme: limonene synthase [Abies grandis], encoded by g-βphe (AG8); evidence: PMID 10441373. Note: (-)-(4S)-β-Phellandrene synthase is primarily involved in the biosynthesis of a range of monoterpenes in Abies grandis (Grand Fir). The monoterpenes detected were (in decreasing amounts): (-)-β-phellandrene (52%), (-)-β-pinene (34%), (-)-α-pinene (9%), (4S)-limonene (6%), and several other detected in minor amounts (less than 5%).
   enzyme: limonene synthase [Arabidopsis thaliana], encoded by TPS-Cin (AT3G25820); evidence: PMID 15299125. Note: The main product of the conversion of geranyl-PP by TPS-Cin is the monoterpene 1,8-cineole (52%). This enzyme is however also able to calalyze the biosynthesis of several additional monoterpenes, albeit in minor quantities: sabinene (14.5%), myrcene (13.3%), β-pinene (7.8%), limonene (4%), α-terpineol (2.4%), α-pinene (1.9%), terpinolene (0.8%) and α-thujene (0.6%).
2. (4S)-limonene + dioxygen + a reduced [NADPH-hemoprotein reductase] => (S)-perillyl alcohol + an oxidized [NADPH-hemoprotein reductase] + H2O (EC 1.14.14.52)
   enzyme: (-)-limonene-7-hydroxylase [Perilla frutescens], encoded by GI:289466125; evidence: PMID 20079506. Note: A cDNA clone was isolated from peltate gland cells of Perilla frutescens trichomes. The cDNA was recombinantly expressed in E.coli and the protein was characterized. This protein was found to be a cytochrome P450 hydroxylase. The enzyme catalyzes hydroxylation of (-)-(4S)-limonene at the C3, C6 or C7 positions, resulting in the formation of (-)-trans-isopiperitenol (33%), (4R,6S)-trans-carveol (14%) and (-)-perillyl alcohol (53%), respectively.
3. (S)-perillyl alcohol + dioxygen + a reduced [NADPH-hemoprotein reductase] => (4S)-perillyl aldehyde + H2O + an oxidized [NADPH-hemoprotein reductase] (EC 1.14.14.52)
   no enzyme is linked to this step in the database

Genes (16): f-δsel1, g-lim1, f-γhum, LC, g-teo, TPS10, TPS-Car, g-pin2, AT3G25810, FES, TPS-Pin, TPS-Lim, g-cam, g-βphe, TPS-Cin, GI:289466125

This is the pathway perillyl aldehyde biosynthesis

Identifier: PWY-6436
Pathway class: Monoterpenoid Biosynthesis
Expected taxonomic range: Lamiaceae
References: PMID 20079506, 12488578, 14599518

Summary:
The major constituent of Perilla frutescens essential oil is perillyl aldehyde. Like most mint oils, the Perilla frutescens oils accumulate in the glandular trichomes. The formation of perillyl aldehyde involves three steps: cyclization of geranyl diphosphate to form (-)-(4S)-limonene, hydroxylation of C7 position and oxidation to the aldehyde. This is similar to the production of (-)-trans-isopiperitenol in peppermint [PMID 20079506]. (-)-(4S)-limonene and its derivatives menthol, carvone, (4R,6S)-trans-carveol, (-)-perillyl alcohol, and perillyl aldehyde have been used in anti cancer drug trials. The mechanism by which they are effective as anticancer drugs is by disrupting isoprenylation of members of the Ras family of G proteins. Among these monoterpenoids perillyl aldehyde was found to more toxic than the others in a chemotherapeutic drug trial [PMID 12488578]. (-)-perillyl alcohol in low doses in believed to have prophylactic potential in the treatment of breast cancer. In this pathway the cytochrome P450 hydroxylase catalyzes three monoterpene products; (-)-perillyl alcohol, (-)-trans-isopiperitenol, (4R,6S)-trans-carveol. The P450 hydroxylases are regiospecific oxygenases. Structure-function studies have shown closely related enzymes impose steric constraints on the oxygenation reactions. Alterations of a single amino acid convert the regiospecifity of these enzymes [PMID 14599518].
